WP4961 (SBML model, repository wikipathways/SARS-CoV-2-WikiPathways)
Converted automatically from a diagram. The converter did not recognize some arrows, so a reaction below may stand for an inhibition or another kind of link.

Publication: PMID 32574107

Triggering of the STING pathway by foreign DNA or damaged mitochondrial DNA can activate multiple downstream responses. The STING pathway is relevant to Kawasaki-like disease in COVID-19.
[DataNode:-] Empty GraphId found. Replacing with: gen_dn_0 [DataNode:-] Empty GraphId found. Replacing with: gen_dn_1 [DataNode:-] Empty GraphId found. Replacing with: gen_dn_2 [TRANSCRIPTION_TRANSLATION:d60dd] Invalid interaction type. [TRANSCRIPTION_TRANSLATION:fc9fd] Invalid interaction type. [MODIFICATION:cb0f5] Invalid interaction type. [Label:aa4ea] Label cannot be part of reaction. Tranforming to Unknown [HeterodimerAssociationReaction:fc1c4] Reaction should contain at least 2 reactants. GraphId: fc1c4 [HeterodimerAssociationReaction:id231333be] Reaction should contain at least 2 reactants. GraphId: id231333be [PositiveInfluenceReaction:cb0f5] Reaction should contain only one reactant and one product.

Compartments: comp_0 (size 1); Nucleus (size 1); default (size 1)

Species
- fef8c [comp_0]: symbol species_0; initial 0
- IKBKE [default]: symbol species_1; initial 0; Ensembl ENSG00000263528
- GSDMD [comp_0]: symbol species_2; initial 0; Ensembl ENSG00000104518
- d1991 [comp_0]: symbol species_3; initial 0
- CHUK [default]: symbol species_4; initial 0; Ensembl ENSG00000213341
- Cytosolic DNA, (Viral DNA and damaged mtDNA) [comp_0]: symbol species_5; initial 0
- REL [default]: symbol species_6; initial 0; Ensembl ENSG00000162924. c-Rel
- c3ce1 [comp_0]: symbol species_7; initial 0
- RELA [default]: symbol species_8; initial 0; Ensembl ENSG00000173039. RelA
- NFKBIA [default]: symbol species_9; initial 0; Ensembl ENSG00000100906
- NFKB1 [default]: symbol species_10; initial 0; Ensembl ENSG00000109320
- RELA [default]: symbol species_11; initial 0; Ensembl ENSG00000173039. RelA
- NLRP3 [comp_0]: symbol species_12; initial 0; Ensembl ENSG00000162711
- IRF3 [Nucleus]: symbol species_13; initial 0; Ensembl ENSG00000126456
- Aspirin [comp_0]: symbol species_14; initial 0; CHEBI:15365
- cGAMP [comp_0]: symbol species_15; initial 0; CHEBI:71580
- angiotensin II [comp_0]: symbol species_16; initial 0; CHEBI:2719
- NFKBIE [default]: symbol species_17; initial 0; Ensembl ENSG00000146232
- CGAS [comp_0]: symbol species_18; initial 0; Ensembl ENSG00000164430
- NFKBIA [default]: symbol species_19; initial 0; Ensembl ENSG00000100906
- NFKB1 [default]: symbol species_20; initial 0; Ensembl ENSG00000109320
- e7a9d [comp_0]: symbol species_21; initial 0
- Pyroptosis [comp_0]: symbol species_22; initial 0
- IFNB1 [Nucleus]: symbol species_23; initial 0; Ensembl ENSG00000171855
- REL [default]: symbol species_24; initial 0; Ensembl ENSG00000162924. c-Rel
- Cytokines [Nucleus]: symbol species_25; initial 0
- FCGR2A [comp_0]: symbol species_26; initial 0; Ensembl ENSG00000143226
- F3 [comp_0]: symbol species_27; initial 0; Ensembl ENSG00000117525
- fb896 [comp_0]: symbol species_28; initial 0
- REL [default]: symbol species_29; initial 0; Ensembl ENSG00000162924. c-Rel
- IRF3 [comp_0]: symbol species_30; initial 0; Ensembl ENSG00000126456
- NFKBIE [default]: symbol species_31; initial 0; Ensembl ENSG00000146232
- TBK1 [default]: symbol species_32; initial 0; Ensembl ENSG00000183735
- IKBKG [default]: symbol species_33; initial 0; Ensembl ENSG00000269335. NEMO
- NFKB1 [default]: symbol species_34; initial 0; Ensembl ENSG00000109320
- Intravenous
Immunoglobulins [default]: symbol species_35; initial 0
- species_36 [comp_0]: initial 0
- Calcium release [comp_0]: symbol species_37; initial 0
- RELA [default]: symbol species_38; initial 0; Ensembl ENSG00000173039. RelA
- ITPR1 [comp_0]: symbol species_39; initial 0; Ensembl ENSG00000150995
- c329d [Nucleus]: symbol species_40; initial 0
- IL1B [comp_0]: symbol species_41; initial 0; Ensembl ENSG00000125538
- NFKBIA [default]: symbol species_42; initial 0; Ensembl ENSG00000100906
- STING1 [comp_0]: symbol species_43; initial 0; Ensembl ENSG00000184584
- Vitamin D3 [comp_0]: symbol species_44; initial 0; CHEBI:28940
- IKBKB [default]: symbol species_45; initial 0; Ensembl ENSG00000104365
- NFKBIE [default]: symbol species_46; initial 0; Ensembl ENSG00000146232
- NLRX1 [comp_0]: symbol species_47; initial 0; Ensembl ENSG00000160703

Reactions
1. idf594d3e0 (biochemical reaction): IRF3 [comp_0] => IRF3 [Nucleus]
2. fc1c4: Cytosolic DNA, (Viral DNA and damaged mtDNA) [comp_0] => CGAS [comp_0]
3. e393d (biochemical reaction): STING1 [comp_0] => fb896 [comp_0]
4. id8f3d31d3 (biochemical reaction): CGAS [comp_0] => cGAMP [comp_0]
   complete inhibitor: Vitamin D3 [comp_0]
5. d73de (biochemical reaction): STING1 [comp_0] => ITPR1 [comp_0]
6. id9ea5ec2d (biochemical reaction): fb896 [comp_0] => IRF3 [comp_0]
7. cb0f5: c3ce1 [comp_0] => e7a9d [comp_0]
   stimulator: fef8c [comp_0]
8. idcfcc5c05: FCGR2A [comp_0] => fb896 [comp_0]
9. e0e13 (biochemical reaction): STING1 [comp_0] => NLRP3 [comp_0]
10. d60dd (biochemical reaction): IRF3 [Nucleus] => IFNB1 [Nucleus]
11. idab07d001 (biochemical reaction): ITPR1 [comp_0] => Calcium release [comp_0]
12. f375a (biochemical reaction): d1991 [comp_0] => species_36 [comp_0]
13. id394406f9 (biochemical reaction): GSDMD [comp_0] => Pyroptosis [comp_0]
14. ca979: NLRX1 [comp_0] => STING1 [comp_0]
15. d99fa (biochemical reaction): e7a9d [comp_0] => d1991 [comp_0]
16. f3a2a (biochemical reaction): Pyroptosis [comp_0] => F3 [comp_0]
17. bc321 (biochemical reaction): fb896 [comp_0] => fef8c [comp_0]
18. id231333be: Intravenous
Immunoglobulins [default] => FCGR2A [comp_0]
19. c76d4 (biochemical reaction): NLRP3 [comp_0] => IL1B [comp_0]
20. fc9fd (biochemical reaction): c329d [Nucleus] => Cytokines [Nucleus]
21. idf6aa73a2 (biochemical reaction): angiotensin II [comp_0] => STING1 [comp_0]
22. b3b9f (biochemical reaction): e7a9d [comp_0] => c329d [Nucleus]
23. idcde3e513: Aspirin [comp_0] => CGAS [comp_0]
24. f8097 (biochemical reaction): cGAMP [comp_0] => STING1 [comp_0]
25. cc8bf (biochemical reaction): Calcium release [comp_0] => GSDMD [comp_0]